RPL17A (SGD:S000001663)
Organism: Saccharomyces cerevisiae S288C
Type: Gene Ontology causal activity model

Annotated activities:
- RPL17A acts in cytoplasmic translation [direct assay: PMID 18782943]
- RPL17A acts in cleavage in ITS2 between 5.8S rRNA and LSU-rRNA of tricistronic rRNA transcript (SSU-rRNA, 5.8S rRNA, LSU-rRNA) [genetic interaction: PMID 23268442]
- RPL17A has structural constituent of ribosome [direct assay: PMID 18782943]
Other statements:
- RPL17A (located in cytoplasm) [high throughput direct assay: PMID 11914276]
- RPL17A (part of cytosolic large ribosomal subunit) [direct assay: PMID 18782943]
- RPL17A (part of preribosome, large subunit precursor) [direct assay: PMID 23268442]